Organism: Burkholderia pseudomallei (strain 668)

Member: 3-demethoxyubiquinol 3-hydroxylase, gene coq7 (BURPS668_3535), UniProt A3NDX4, EC 1.14.99.60
  a 5-methoxy-2-methyl-3-(all-trans-polyprenyl)benzene-1,4-diol + AH2 + O2 = a 3-demethylubiquinol + A + H2O [RHEA:50908]
  Cofactors: Fe cation
  Location: Cell membrane; Peripheral membrane protein
  Evidence for the pathway: by sequence model
Member: 4-hydroxybenzoate octaprenyltransferase, gene ubiA (BURPS668_3316), UniProt A3NDA6, EC 2.5.1.39
  all-trans-octaprenyl diphosphate + 4-hydroxybenzoate = 4-hydroxy-3-(all-trans-octaprenyl)benzoate + diphosphate [RHEA:27782]
  Cofactors: Mg(2+)
  Location: Cell inner membrane; Multi-pass membrane protein
  Evidence for the pathway: by sequence model
Member: Ubiquinone/menaquinone biosynthesis C-methyltransferase UbiE, gene ubiE (BURPS668_0667), UniProt A3N5U8, EC 2.1.1.163, 2.1.1.201
  a 2-demethylmenaquinol + S-adenosyl-L-methionine = a menaquinol + S-adenosyl-L-homocysteine + H(+) [RHEA:42640]
  a 2-methoxy-6-(all-trans-polyprenyl)benzene-1,4-diol + S-adenosyl-L-methionine = a 5-methoxy-2-methyl-3-(all-trans-polyprenyl)benzene-1,4-diol + S-adenosyl-L-homocysteine + H(+) [RHEA:28286]
  Function: Methyltransferase required for the conversion of demethylmenaquinol (DMKH2) to menaquinol (MKH2) and the conversion of 2-polyprenyl-6-methoxy-1,4-benzoquinol (DDMQH2) to 2-polyprenyl-3-methyl-6-methoxy-1,4-benzoquinol (DMQH2).
  Evidence for the pathway: by sequence model
Regulator: Probable protein kinase UbiB, gene ubiB (BURPS668_0670), UniProt A3N5V1, EC 2.7.-.-
  Location: Cell inner membrane; Single-pass membrane protein
  Function: Is probably a protein kinase regulator of UbiI activity which is involved in aerobic coenzyme Q (ubiquinone) biosynthesis.

Pathway: ubiquinone biosynthesis (cofactor biosynthesis) in Burkholderia pseudomallei (strain 668).
